S-adenosyl-L-methionine:1-(3,4-dihydroxyphenyl)-5-hydroxy-3-decanone O-methyltransferase
KEGG reaction R08804

## Equation
1-(3,4-Dihydroxyphenyl)-5-hydroxy-3-decanone + S-Adenosyl-L-methionine <=> [6]-Gingerol + S-Adenosyl-L-homocysteine

## Compounds
S-Adenosyl-L-methionine (C00019, C15H22N6O5S)
S-Adenosyl-L-homocysteine (C00021, C14H20N6O5S)
[6]-Gingerol (C10462, C17H26O4)
1-(3,4-Dihydroxyphenyl)-5-hydroxy-3-decanone (C17748, C16H24O4)

## Substrate-product pairs
S-Adenosyl-L-methionine / S-Adenosyl-L-homocysteine (RC00003)
[6]-Gingerol / 1-(3,4-Dihydroxyphenyl)-5-hydroxy-3-decanone (RC00392)

## Pathways
Stilbenoid, diarylheptanoid and gingerol biosynthesis (map00945)
Biosynthesis of secondary metabolites (map01110)

## Enzymes
(EC 2.1.1.-)

## Comment
O-methyltransferase (OMT)
